Organism: Homo sapiens
Source: TCDB, family

Members (9):
- ADAM10, ADAM11, ADAM12, ADAM15, ADAM17, ADAM28, ADAMTS1, ADAMTS4, MEP1B

Category: Sheddase (Sheddase)